Regulon: PsiR regulon
Organism: Rhizobium sp. NGR234
Source: RegPrecise 3
Regulator type: Transcription factor
Size: 8 genes in 2 operons
Method: comparative genomics reconstruction; positions are relative to the first gene's start codon
Biological process: Psicose utilization
Effector: Psicose
Regulator family: LacI
Regulator locus tag: NGR_b11520
Regulog: PsiR - Rhizobiales

Regulated operons:
Operon psiA-psiB-psiC-psiD-psiE-psiK-fucA
  Sites: TTGCACCATCGATTGTGCAA at -173 (score 6.6); AAGAAATATCGATTGTGCAG at -151 (score 5.2)
  psiA (NGR_b11530): Predicted psicose ABC transporter, substrate-binding protein
  psiB (NGR_b11540): Predicted psicose ABC transporter, ATP-binding protein
  psiC (NGR_b11550): Predicted psicose ABC transporter, inner membrane protein
  psiD (NGR_b11560): Predicted psicose ABC transporter, inner membrane protein
  psiE (NGR_b11570): Fructose:psicose-3-epimerase (EC 5.3.1.-)
  psiK (NGR_b11580): Predicted fructokinase, FGGY family
  fucA (NGR_b11590): Ribulose-5-phosphate 4-epimerase and related epimerases and aldolases
Operon psiR
  Sites: CTGCACAATCGATATTTCTT at -109 (score 5.2); TTGCACAATCGATGGTGCAA at -87 (score 6.6)
  psiR (NGR_b11520): Predicted transcriptional regulator for psicose utilization, LacI family
